Pathway figure: Mechanism of castrate-resistant prostate cancer.Notes: 1) Androgens bind and activate the AR despite the castration of testes-derived androgens
Paper: A profile of enzalutamide for the treatment of advanced castration resistant prostate cancer. Rosa Greasley, et al. Cancer Manag Res. 2015;7:153-164. PMC4472073, F2
Automatic matches of the figure's words to Homo sapiens gene names (unchecked): AR, AN, RAN

Caption: Mechanism of castrate-resistant prostate cancer.Notes: 1) Androgens bind and activate the AR despite the castration of testes-derived androgens. Androgens are secreted from other sources such as adrenal glands, adipose tissue, and intratumoral testosterone production.– 2) Prostate cancer cells become sensitized to low levels of circulating androgens post-castration by increasing the production of AR via gene amplification and by increasing the local conversion of testosterone to potent dihydrotestosterone (DHT) via 5alpha-reductase.– 3) Promiscuous pathway. Mutations (mostly missense) of the LBD of AR expand the binding specificity, allowing non-androgenic steroids, such as estrogen (E), progesterone (P), and glucocorticoid (G) to bind and activate the AR.– 4) Alternative splicing within the NTD or LBD of the AR gene allows the AR protein to translocate and bind the DNA without the need for ligand binding or dimerization., Some AR splice variants promote castration resistance and anchorage-independent growth through coupling to the full-length AR mRNA production. 5) Alteration of the levels of coactivators and co-repressors, signaling intermediates between the AR and transcriptional machinery, affect the AR activation by sensitizing to lower levels of androgen and alternative activation mechanisms.– 6) Bypass pathway. Prostate cancer cells develop the ability to evade apoptosis and survive when exposed to low levels of androgen via upregulation of the molecule Bcl-2, a regulator of programmed cell death.– 7) Stem cell regeneration may continually supply the androgen-independent population of prostate cancer cells after ADT.–Abbreviations: AR, androgen receptor; LBD, ligand binding domain; NTD, amino-terminal domain; ADT, androgen deprivation therapy; CRPC, castration resistant prostate cancer; PSA, prostate-specific antigen; mRNA, messenger RNA; LH, luteinizing hormone; ACTH, adrenocorticotropic hormone.
